Epinephrine (part 2 of 2)
Rattus norvegicus, Comparative Toxicogenomics Database, MeSH D004837

- 16,16-Dimethylprostaglandin E2 inhibits the reaction [Epinephrine results in increased glycogen catabolic process], in Hepatocytes (PMID 2982682)
- Dexamethasone inhibits the reaction [Epinephrine results in increased glycogen catabolic process], in Muscle, Skeletal (PMID 1566830)
- Dihydroergotamine inhibits the reaction [Epinephrine results in increased glycogen catabolic process], in Liver (PMID 165683)
- Dinoprostone inhibits the reaction [[Epinephrine co-treated with Glucagon] results in increased glycogen catabolic process], in Hepatocytes, Cells, Cultured (PMID 3238002)
- Dinoprostone inhibits the reaction [[Epinephrine co-treated with Isoproterenol] results in increased glycogen catabolic process], in Hepatocytes, Cells, Cultured (PMID 3238002)
- Dinoprostone inhibits the reaction [[Epinephrine co-treated with Propranolol] results in increased glycogen catabolic process], in Hepatocytes, Cells, Cultured (PMID 3238002)
- [Epinephrine co-treated with Glucagon] results in increased glycogen catabolic process, in Hepatocytes, Cells, Cultured (PMID 3238002)
- [Epinephrine co-treated with Isoproterenol] results in increased glycogen catabolic process, in Hepatocytes, Cells, Cultured (PMID 3238002)
- [Epinephrine co-treated with Propranolol] results in increased glycogen catabolic process, in Hepatocytes, Cells, Cultured (PMID 3238002)
- Epinephrine results in decreased glycogen catabolic process, in Hepatocytes, Cells, Cultured (PMID 2353117)
- [Epinephrine results in increased abundance of Cyclic AMP] which results in increased glycogen catabolic process, in Hepatocytes, Cells, Cultured (PMID 6253273)
- Epinephrine results in increased glycogen catabolic process, in Liver, Hepatocytes, Cells, Cultured (PMID 6105987)
- Epinephrine results in increased glycogen catabolic process, in Muscle, Skeletal (PMID 1566830)
- Epinephrine results in increased glycogen catabolic process, in Liver (PMID 165683, 2989959, 6312992)
- Epinephrine results in increased glycogen catabolic process, in Hepatocytes (PMID 2982682)
- Epinephrine results in increased glycogen catabolic process, in Hepatocytes, Cells, Cultured (PMID 6253273)
- Pertussis Toxin inhibits the reaction [16,16-Dimethylprostaglandin E2 inhibits the reaction [[Epinephrine co-treated with Glucagon] results in increased glycogen catabolic process]], in Hepatocytes, Cells, Cultured (PMID 3238002)
- Pertussis Toxin inhibits the reaction [16,16-Dimethylprostaglandin E2 inhibits the reaction [[Epinephrine co-treated with Isoproterenol] results in increased glycogen catabolic process]], in Hepatocytes, Cells, Cultured (PMID 3238002)
- Pertussis Toxin inhibits the reaction [16,16-Dimethylprostaglandin E2 inhibits the reaction [[Epinephrine co-treated with Propranolol] results in increased glycogen catabolic process]], in Hepatocytes, Cells, Cultured (PMID 3238002)
- Pertussis Toxin inhibits the reaction [Dinoprostone inhibits the reaction [[Epinephrine co-treated with Glucagon] results in increased glycogen catabolic process]], in Hepatocytes, Cells, Cultured (PMID 3238002)
- Pertussis Toxin inhibits the reaction [Dinoprostone inhibits the reaction [[Epinephrine co-treated with Isoproterenol] results in increased glycogen catabolic process]], in Hepatocytes, Cells, Cultured (PMID 3238002)
- Pertussis Toxin inhibits the reaction [Dinoprostone inhibits the reaction [[Epinephrine co-treated with Propranolol] results in increased glycogen catabolic process]], in Hepatocytes, Cells, Cultured (PMID 3238002)
- [Phentolamine co-treated with Propranolol] inhibits the reaction [Epinephrine results in increased glycogen catabolic process], in Liver (PMID 2989959)
- Phentolamine inhibits the reaction [Epinephrine results in increased glycogen catabolic process], in Liver (PMID 165683, 2989959)
- Propranolol inhibits the reaction [Epinephrine results in increased glycogen catabolic process], in Liver, Hepatocytes, Cells, Cultured (PMID 6105987)
- [acetosulfame affects hormone metabolic process] which results in increased abundance of Epinephrine, in Plasma (PMID 35588986)
- Epinephrine results in increased inflammatory response, in Heart (PMID 29233027)
- Tadalafil inhibits the reaction [Epinephrine results in increased inflammatory response], in Heart (PMID 29233027)
- Vardenafil Dihydrochloride inhibits the reaction [Epinephrine results in increased inflammatory response], in Heart (PMID 29233027)
- Epinephrine inhibits the reaction [INS1 protein results in increased lipid biosynthetic process], in Adipocytes (PMID 1962744)
- Epinephrine results in decreased lipid biosynthetic process, in Adipocytes (PMID 1962744)
- ADA protein inhibits the reaction [hesperetin inhibits the reaction [Epinephrine results in increased lipid catabolic process]], in Adipocytes (PMID 8302948)
- butein inhibits the reaction [Epinephrine results in increased lipid catabolic process], in Adipocytes (PMID 1384499)
- Epinephrine affects lipid catabolic process, in Serum (PMID 29233027)
- [Epinephrine affects lipid catabolic process] which results in increased abundance of Malondialdehyde, in Serum (PMID 29233027)
- Epinephrine results in increased lipid catabolic process, in Epididymis, Adipose Tissue (PMID 1193734)
- Epinephrine results in increased lipid catabolic process, in Adipose Tissue, Adipocytes (PMID 1659919)
- Epinephrine results in increased lipid catabolic process (PMID 2252613)
- Epinephrine results in increased lipid catabolic process, in Adipocytes (PMID 12234117, 1384499, 1962744)
- Epinephrine results in increased lipid catabolic process, in Adipose Tissue (PMID 6249948)
- Epinephrine results in increased lipid catabolic process, in Adipocytes, Cells, Cultured (PMID 11160373)
- fisetin promotes the reaction [Epinephrine results in increased lipid catabolic process], in Adipocytes (PMID 1384499)
- hesperetin inhibits the reaction [Epinephrine results in increased lipid catabolic process], in Adipocytes (PMID 1384499, 8302948)
- hesperetin promotes the reaction [INS1 protein inhibits the reaction [Epinephrine results in increased lipid catabolic process]], in Adipocytes (PMID 8302948)
- INS1 protein inhibits the reaction [Epinephrine results in increased lipid catabolic process], in Adipocytes (PMID 1962744, 8302948)
- Phenoxybenzamine inhibits the reaction [Epinephrine results in increased lipid catabolic process], in Epididymis, Adipose Tissue (PMID 1193734)
- Phentolamine inhibits the reaction [Epinephrine results in increased lipid catabolic process], in Epididymis, Adipose Tissue (PMID 1193734)
- phthalazinol promotes the reaction [Epinephrine results in increased lipid catabolic process], in Adipose Tissue (PMID 6249948)
- Practolol inhibits the reaction [Epinephrine results in increased lipid catabolic process], in Epididymis, Adipose Tissue (PMID 1193734)
- Propranolol inhibits the reaction [Epinephrine results in increased lipid catabolic process], in Epididymis, Adipose Tissue (PMID 1193734)
- Quercetin promotes the reaction [Epinephrine results in increased lipid catabolic process], in Adipocytes (PMID 1384499)
- Sildenafil Citrate inhibits the reaction [[Epinephrine affects lipid catabolic process] which results in increased abundance of Malondialdehyde], in Serum (PMID 29233027)
- Streptozocin promotes the reaction [Epinephrine results in increased lipid catabolic process], in Adipocytes (PMID 12234117)
- Tadalafil inhibits the reaction [[Epinephrine affects lipid catabolic process] which results in increased abundance of Malondialdehyde], in Serum (PMID 29233027)
- Vardenafil Dihydrochloride inhibits the reaction [[Epinephrine affects lipid catabolic process] which results in increased abundance of Malondialdehyde], in Serum (PMID 29233027)
- Epinephrine results in increased monoatomic ion transport, in Hepatocytes, Cells, Cultured (PMID 6847637)
- Sildenafil Citrate inhibits the reaction [Epinephrine results in increased necrotic cell death], in Heart (PMID 29233027)
- Tadalafil inhibits the reaction [Epinephrine results in increased necrotic cell death], in Heart (PMID 29233027)
- Vardenafil Dihydrochloride inhibits the reaction [Epinephrine results in increased necrotic cell death], in Heart (PMID 29233027)
- Epinephrine affects nitric oxide metabolic process, in Serum (PMID 29233027)
- [Epinephrine affects nitric oxide metabolic process] which results in increased abundance of Nitric Oxide, in Serum (PMID 29233027)
- Sildenafil Citrate inhibits the reaction [[Epinephrine affects nitric oxide metabolic process] which results in increased abundance of Nitric Oxide], in Serum (PMID 29233027)
- Tadalafil inhibits the reaction [[Epinephrine affects nitric oxide metabolic process] which results in increased abundance of Nitric Oxide], in Serum (PMID 29233027)
- Vardenafil Dihydrochloride inhibits the reaction [[Epinephrine affects nitric oxide metabolic process] which results in increased abundance of Nitric Oxide], in Serum (PMID 29233027)
- Epinephrine results in increased positive regulation of cell death, in Myoblasts, Cardiac, Cell Line (PMID 27744045)
- N'-(1-(2-(4-(4,4,5,5-tetramethyl-1,3,2-dioxaborolan-2-yl)benzyloxy)phenyl)ethylidene)isonicotinohydrazide inhibits the reaction [Epinephrine results in increased positive regulation of cell death], in Myoblasts, Cardiac, Cell Line (PMID 27744045)
- N'-(1-(2-(4-(4,4,5,5-tetramethyl-1,3,2-dioxaborolan-2-yl)benzyloxy)phenyl)ethylidene)isonicotinohydrazide metabolite inhibits the reaction [Epinephrine results in increased positive regulation of cell death], in Myoblasts, Cardiac, Cell Line (PMID 27744045)
- 1-(6-((3-methoxyestra-1,3,5(10)-trien-17-yl)amino)hexyl)-1H-pyrrole-2,5-dione inhibits the reaction [Epinephrine results in increased positive regulation of CREB transcription factor activity], in PC12 Cells (PMID 17680988)
- 2-(2-amino-3-methoxyphenyl)-4H-1-benzopyran-4-one promotes the reaction [Epinephrine results in increased positive regulation of CREB transcription factor activity], in PC12 Cells (PMID 17680988)
- 2-methoxyidazoxan inhibits the reaction [Epinephrine results in increased positive regulation of CREB transcription factor activity], in PC12 Cells (PMID 17680988)
- 4-amino-5-(4-methylphenyl)-7-(tert-butyl)pyrazolo(3,4-d)pyrimidine promotes the reaction [Epinephrine results in increased positive regulation of CREB transcription factor activity], in PC12 Cells (PMID 17680988)
- Epinephrine results in increased positive regulation of CREB transcription factor activity, in PC12 Cells (PMID 17680988)
- Ketoconazole inhibits the reaction [Epinephrine results in increased positive regulation of CREB transcription factor activity], in PC12 Cells (PMID 17680988)
- N-(2-(4-bromocinnamylamino)ethyl)-5-isoquinolinesulfonamide inhibits the reaction [Epinephrine results in increased positive regulation of CREB transcription factor activity], in PC12 Cells (PMID 17680988)
- RTKI cpd promotes the reaction [Epinephrine results in increased positive regulation of CREB transcription factor activity], in PC12 Cells (PMID 17680988)
- Staurosporine promotes the reaction [Epinephrine results in increased positive regulation of CREB transcription factor activity], in PC12 Cells (PMID 17680988)
- [[Coal Ash results in increased abundance of Air Pollutants] which results in increased positive regulation of epinephrine secretion] which results in increased abundance of Epinephrine, in Plasma (PMID 35867597)
- Epinephrine promotes the reaction [Toluene results in increased positive regulation of heart rate], in Heart (PMID 29925288)
- Lidocaine inhibits the reaction [Epinephrine promotes the reaction [Toluene results in increased positive regulation of heart rate]], in Heart (PMID 29925288)
- Nifedipine inhibits the reaction [Epinephrine promotes the reaction [Toluene results in increased positive regulation of heart rate]], in Heart (PMID 29925288)
- Epinephrine results in increased positive regulation of neuronal action potential, in Cerebral Cortex, Neurons, Cells, Cultured (PMID 29596924)
- Epinephrine results in increased positive regulation of protein kinase A signaling, in PC12 Cells (PMID 17680988)
- Ketoconazole inhibits the reaction [Epinephrine results in increased positive regulation of protein kinase A signaling], in PC12 Cells (PMID 17680988)
- bunazosin inhibits the reaction [Epinephrine results in increased regulation of blood pressure], in Cardiovascular System (PMID 20523)
- Epinephrine affects the reaction [Propranolol results in decreased regulation of blood pressure], in Bone Marrow (PMID 16227646)
- [Epinephrine co-treated with Phenoxybenzamine] results in decreased regulation of blood pressure, in Blood Vessels (PMID 2900909)
- Epinephrine inhibits the reaction [Phentolamine results in decreased regulation of blood pressure], in Carotid Arteries (PMID 16227646)
- Epinephrine inhibits the reaction [Phentolamine results in decreased regulation of blood pressure], in Bone Marrow (PMID 16227646)
- Epinephrine inhibits the reaction [Propranolol results in decreased regulation of blood pressure], in Carotid Arteries (PMID 16227646)
- Epinephrine results in decreased regulation of blood pressure, in Blood Vessels (PMID 618731)
- Epinephrine results in increased regulation of blood pressure, in Cardiovascular System (PMID 14561528, 20523, 2576930)
- Epinephrine results in increased regulation of blood pressure, in Arteries (PMID 7252851)
- Epinephrine results in increased regulation of blood pressure, in Blood Vessels (PMID 618731, 915755)
- Epinephrine results in increased regulation of blood pressure, in Carotid Arteries (PMID 16227646)
- Epinephrine results in increased regulation of blood pressure, in Bone Marrow (PMID 16227646)
- Losartan inhibits the reaction [Epinephrine results in increased regulation of blood pressure], in Cardiovascular System (PMID 14561528)
- Metoprolol inhibits the reaction [Epinephrine results in increased regulation of blood pressure], in Cardiovascular System (PMID 7318322)
- Mianserin inhibits the reaction [Epinephrine results in increased regulation of blood pressure], in Cardiovascular System (PMID 6244040)
- Pamidronate inhibits the reaction [Epinephrine inhibits the reaction [Phentolamine results in decreased regulation of blood pressure]], in Bone Marrow (PMID 16227646)
- Pamidronate inhibits the reaction [Epinephrine results in increased regulation of blood pressure], in Bone Marrow (PMID 16227646)
- Pentazocine promotes the reaction [Epinephrine results in increased regulation of blood pressure], in Blood Vessels (PMID 915755)
- Phenoxybenzamine inhibits the reaction [Epinephrine results in increased regulation of blood pressure], in Cardiovascular System (PMID 20523)
- Phenoxybenzamine inhibits the reaction [Epinephrine results in increased regulation of blood pressure], in Blood Vessels (PMID 618731)
- Phentolamine inhibits the reaction [Epinephrine results in increased regulation of blood pressure], in Cardiovascular System (PMID 20523)
- Propranolol inhibits the reaction [Epinephrine results in decreased regulation of blood pressure], in Blood Vessels (PMID 618731)
- Epinephrine affects regulation of heart rate, in Heart (PMID 29233027)
- [Epinephrine co-treated with Phenoxybenzamine] results in increased regulation of heart rate, in Heart (PMID 2900909)
- Sildenafil Citrate inhibits the reaction [Epinephrine affects regulation of heart rate], in Heart (PMID 29233027)
- Tadalafil inhibits the reaction [Epinephrine affects regulation of heart rate], in Heart (PMID 29233027)
- Vardenafil Dihydrochloride inhibits the reaction [Epinephrine affects regulation of heart rate], in Heart (PMID 29233027)
- Crotalid Venoms inhibits the reaction [Epinephrine affects regulation of muscle contraction], in Heart Atria (PMID 33238178)
- Epinephrine affects regulation of muscle contraction, in Heart Atria (PMID 33238178)
- Clenbuterol promotes the reaction [Epinephrine results in increased vasoconstriction], in Blood Vessels (PMID 2472529)
- Epinephrine results in increased vasoconstriction, in Arteries (PMID 2147865)
- Epinephrine results in increased vasoconstriction, in Blood Vessels (PMID 2472529)
- Epinephrine results in increased xenobiotic metabolic process, in Myoblasts, Cardiac, Cell Line (PMID 27744045)
- [Epinephrine results in increased xenobiotic metabolic process] which results in increased metabolism of N'-(1-(2-(4-(4,4,5,5-tetramethyl-1,3,2-dioxaborolan-2-yl)benzyloxy)phenyl)ethylidene)isonicotinohydrazide, in Myoblasts, Cardiac, Cell Line (PMID 27744045)
- [[Epinephrine results in increased xenobiotic metabolic process] which results in increased metabolism of N'-(1-(2-(4-(4,4,5,5-tetramethyl-1,3,2-dioxaborolan-2-yl)benzyloxy)phenyl)ethylidene)isonicotinohydrazide] which results in increased chemical synthesis of Iron Chelating Agents, in Myoblasts, Cardiac, Cell Line (PMID 27744045)
